TGS1 (Homo sapiens): relations recorded in PhosphoSitePlus

TGS1 has its phosphorylation controlled by MAPK1 [PMID 19413330, 22115753, 23749302, 24358311]; PRKACA [PMID 36866247].